CXADR
Organism: Homo sapiens
Identifier: P78310
Protein name: Coxsackievirus and adenovirus receptor

Regulation collected from pathway and interaction resources:
- CXADR (Coxsackievirus and adenovirus receptor) acts on CXADR [Baccin2019, HINT, Lit-BM-17, connectomeDB2020; PMID 10814828, 11080637, 16923808, 19119424, 21982860]
- JAML (Junctional adhesion molecule-like) acts on CXADR [Baccin2019, ICELLNET, KEGG, Lit-BM-17, Wojtowicz2020, connectomeDB2020; PMID 15800062, 21982860]
- SNAI1 (Zinc finger protein SNAI1) represses transcription of CXADR [TRRUST, DoRothEA confidence D; PMID 10487759]
- SNAI2 (Zinc finger protein SNAI2) represses transcription of CXADR [TRRUST, DoRothEA confidence D; PMID 10487759]
- SP1 (Transcription factor Sp1) induces transcription of CXADR [ENCODE-distal, TRRUST, DoRothEA confidence D; PMID 22190856]
- ZEB1 (Zinc finger E-box-binding homeobox 1) represses transcription of CXADR [TRRUST, DoRothEA confidence D; PMID 10487759]
- ZEB2 (Zinc finger E-box-binding homeobox 2) represses transcription of CXADR [TRRUST, DoRothEA confidence D; PMID 10487759]
- Binding partners, no direction known: EWSR1 [HPRD, SPIKE; PMID 16189514, 16713569]

Intercellular roles and location: adherens junction, adhesion, cell adhesion, cell surface, cell surface ligand, extracellular, intracellular, plasma membrane, plasma membrane transmembrane, receptor, secreted, tight junction, transmembrane, transmembrane predicted